NR1D1: innate immunity interactions
Curated in InnateDB. Organism: Homo sapiens.

- APP physically associates with NR1D1 (physical association). protein array, PMID 21832049